Condoliase (JAN/USAN/INN)
KEGG drug D09800
Also called: Chondroitinase ABC; Hernicore (TN)

## Properties
  Formula: C5039H7770N1360O1525S22
  Exact mass: 112438.6115
  Mol weight: 112507.27
  Type: Peptide
  Source: Proteus vulgaris
  Sequence: ATSNPAFDPK NLMQSEIYHF AQNNPLADFS SDKNSILTLS DKRSIMGNQS LLWKWKGGSS FTLHKKLIVP TDKEASKAWG RSSTPVFSFW LYNEKPIDGY LTIDFGEKLI STSEAQAGFK VKLDFTGWRA VGVSLNNDLE NREMTLNATN TSSDGTQDSI GRSLGAKVDS IRFKAPSNVS QGEIYIDRIM FSVDDARYQW SDYQVKTRLS EPEIQFHNVK PQLPVTPENL AAIDLIRQRL INEFVGGEKE TNLALEENIS KLKSDFDALN IHTLANGGTQ GRHLITDKQI IIYQPENLNS QDKQLFDNYV ILGNYTTLMF NISRAYVLEK DPTQKAQLKQ MYLLMTKHLL DQGFVKGSAL VTTHHWGYSS RWWYISTLLM SDALKEANLQ TQVYDSLLWY SREFKSSFDM KVSADSSDLD YFNTLSRQHL ALLLLEPDDQ KRINLVNTFS HYITGALTQV PPGGKDGLRP DGTAWRHEGN YPGYSFPAFK NASQLIYLLR DTPFSVGESG WNNLKKAMVS AWIYSNPEVG LPLAGRHPFN SPSLKSVAQG YYWLAMSAKS SPDKTLASIY LAISDKTQNE STAIFGETIT PASLPQGFYA FNGGAFGIHR WQDKMVTLKA YNTNVWSSEI YNKDNRYGRY QSHGVAQIVS NGSQLSQGYQ QEGWDWNRMQ GATTIHLPLK DLDSPKPHTL MQRGERGFSG TSSLEGQYGM MAFDLIYPAN LERFDPNFTA KKSVLAADNH LIFIGSNINS SDKNKNVETT LFQHAITPTL NTLWINGQKI ENMPYQTTLQ QGDWLIDSNG NGYLITQAEK VNVSRQHQVS AENKNRQPTE GNFSSAWIDH STRPKDASYE YMVFLDATPE KMGEMAQKFR ENNGLYQVLR KDKDVHIILD KLSNVTGYAF YQPASIEDKW IKKVNKPAIV MTHRQKDTLI VSAVTPDLNM TRQKAATPVT INVTINGKWQ SADKNSEVKY QVSGDNTELT FTSYFGIPQE IKLSPLP

## Efficacy
  Lumbar disc herniation treatment, Proteoglycan modulator

## Classification
  Therapeutic category of drugs in Japan > 3  Agents affecting metabolism > 39  Other agents affecting metabolism > 399  Miscellaneous > 3999  Others
  New drug approvals in Japan [br08318.html] > Drugs with new active ingredients
  New drug approvals in the USA, Europe and Japan [br08328.html] > Approval dates by FDA, EMA and PMDA

## Comment
  GAG (glycosaminoglycan) catabolic enzyme [EC:4.2.2.20]
  Treatment of lumbar disc herniation
  Therapeutic category: 3999
  Product: D09800<JP>

## Cross-references
  CAS: 9024-13-9
  PubChem: 124490540
